iAM_Pv461: Heme Biosynthesis
Organism: Plasmodium vivax Sal-1
3 reactions and 1 gene.
The model file names no subsystems; reactions are grouped by the subsystem or pathway that their identifiers have in BiGG, VMH, KEGG or MetaCyc, so a group may be only a fragment of its pathway.

reaction | equation | compartment | EC | gene rule | PMID
Ferrochelatase  mitochondrial | Fe2+ + Protoporphyrin => 2 H+ + Protoheme | mitochondria | 4.99.1.1 | PVX_115205 | -
Protoporphyrinogen IX mitochondrial transport | Protoporphyrinogen IX [cytosol] <=> Protoporphyrinogen IX [mitochondria] | several | - | - | -
5 Aminolevulinate mitochondrial transport | 5-Amino-4-oxopentanoate [cytosol] <=> 5-Amino-4-oxopentanoate [mitochondria] | several | - | - | -